A compound

## Reactions
  Oxygen + 4 this compound <=> 4 Ferricytochrome c2 + 2 H2O (R00082, EC 7.1.1.9, 1.7.2.1)
  NADPH + 2 Ferricytochrome c2 <=> NADP+ + 2 this compound + H+ (R00108, EC 1.6.2.5)
  Nitric oxide + H2O + Ferricytochrome c2 <=> Nitrite + this compound + H+ (R00784, EC 1.7.2.1)
  Dimethyl sulfide + 2 Ferricytochrome c2 + H2O <=> Dimethyl sulfoxide + 2 this compound + 2 H+ (R09500, EC 1.8.2.4)

This compound is Ferrocytochrome c2.
KEGG compound C01000

## Cross-references
  PubChem: 4246
  ChEBI: 16707
